Glutamine metabolism in tumor cells replenishes the tricarboxylic acid cycle
Glutamine metabolism and ammonia death: targeted modulation for enhanced cancer immunotherapy. Fei Du, et al. Front Immunol. 2025;16(NA). PMC12484143, F1

Glutamine metabolism in tumor cells replenishes the tricarboxylic acid cycle. Tumor cells primarily rely on glycolysis to metabolize glucose, impairing its conversion into acetyl-CoA for entry into the TCA cycle. To compensate, tumor cells enhance intracellular glutamine metabolism. Upon entering the cell via solute carrier (SLC) transporters, glutamine is converted into glutamic acid by GLS. Glutamic acid is then converted into α-KG, which enters the TCA cycle through two distinct pathways: via GLUD, and via transaminases, including GOT, GPT, and PSAT. c-Myc suppresses miR-27a and miR-23a/b expression, upregulating SLC1A5 and GLS1, respectively. E2F activation also promotes the expression of SLC1A5 and GLS1. KRAS mutations can induce GOT expression. TCA, tricarboxylic acid; GLS, glutaminase; GLUD, glutamate dehydrogenase; GOT, glutamate oxaloacetate transaminase; GPT, glutamate pyruvate transaminase; PSAT, phosphoserine aminotransferase; α-KG, α-ketoglutarate

Candidate Homo sapiens genes, from OCR of the figure and alias matching: KRAS, SLC2A1, SLC7A5, SLC1A5, SLC7A11, GLUD1, GPT
